Left side:
- (Z)-N-(sulfonatooxy)prop-2-enimidothioate: CHEBI:183062; formula C4H5NO4S2, charge -2; SMILES C=CC/C([S-])=N/OS(=O)(=O)[O-]
Right side:
- but-3-enenitrile [allyl cyanide]: CHEBI:183063; formula C4H5N, charge 0; SMILES C=CCC#N
- sulfur [sulfur atom]: CHEBI:26833; formula S, charge 0; SMILES [S]
- sulfate: CHEBI:16189; formula O4S, charge -2; SMILES O=S(=O)([O-])[O-]
Reaction SMILES (left to right): C=CC/C([S-])=N/OS(=O)(=O)[O-]>>C=CCC#N.S.O=S(=O)([O-])[O-]
Status: approved, chemically balanced.

Enzymes curated in Swiss-Prot (5 proteins, 1 organisms):
- Arabidopsis thaliana (Mouse-ear cress): NSP4, Thiohydroximate-O-sulfate sulfur/sulfate-lyase (nitrile-forming) NSP4 (O04316; experimental; PMID:18987211); NSP3, Thiohydroximate-O-sulfate sulfur/sulfate-lyase (nitrile-forming) NSP3 (O04318; experimental; PMID:19224919); NSP2, Thiohydroximate-O-sulfate sulfur/sulfate-lyase (nitrile-forming) NSP2 (O49326; experimental; PMID:19224919); NSP5, Thiohydroximate-O-sulfate sulfur/sulfate-lyase (nitrile-forming) NSP5 (Q93XW5; experimental; PMID:19224919); NSP1, Thiohydroximate-O-sulfate sulfur/sulfate-lyase (nitrile-forming) NSP1 (Q9SDM9; experimental; PMID:19224919)

Literature: PMID:11752388, PMID:18987211, PMID:19224919

These participants make up RHEA:69276: (Z)-N-(sulfonatooxy)prop-2-enimidothioate = but-3-enenitrile + sulfur + sulfate
Cross-references: MetaCyc RXN-18225
Specific form of: a (Z)-N-(sulfonatooxy)alkanimidothioate = a nitrile + sulfur + sulfate (RHEA:59956)
